NFKB signaling pathway
Signaling Crosstalk Mechanisms That May Fine-Tune Pathogen-Responsive NFκB. Adewunmi Adelaja, et al. Front Immunol. 2019;10:433. PMC6614373, F2

NFκB signaling pathway. The major signaling components of the NFκB signaling pathway include receptors, adaptors, enzymatic complexes, and the IκB-NFκB complex. Upon ligand recognition, cognate receptors engage adaptor proteins that recruit kinases and ubiquitin ligases to the signaling complex. TLR signaling employs adaptor proteins MyD88 and TRIF; both of which contain TIR domains. Sorting adaptor proteins such as TIRAP and TRAM facilitate MyD88 and TRIF association with the signaling complex. MyD88 engages an enzymatic complex that includes IRAK4, IRAK1, IRAK2, TRAF6, Ubc13, TAB2/3, and TAK1. TRIF engages a similar enzymatic complex, which includes RIP1 instead IRAK4,1,2. The enzymatic complexes facilitate the recruitment and activation of IKKβ, which induces the degradation of IκBs and subsequent nuclear translocation of NFκB. Navy blue, TLRs; yellow, adaptors; green, kinases; dark purple, E3 ligases; light purple, E2 conjugases.

Automatic matches of the figure's words to Homo sapiens gene names (unchecked): TLR2, TLR4, TLR9, TLR3, TRADD, TIRAP, TRAF2, TRAF5, MYD88, IRAK4, IRAK1, IRAK2, TRAF6, TAB2, TAB3
Automatic matches of the figure's words to Mus musculus gene names (unchecked): Tlr2, Tlr4, Tlr9, Tlr3, Tradd, Tirap, Traf2, Traf5, Myd88, Irak4, Irak1, Irak2, Traf6, Tab2, Tab3
